GMPS (Homo sapiens): relations recorded in HumanCyc
These relations were computed from reaction records, so a cited paper may support only one of the underlying steps.

GMPS catalyses a step that follows the step catalysed by GLUL [PMID 7706277, 8089153, 8551033, 9359847, 16267323, 18005987 and 1 more]; SLC38A1 [PMID 8089153, 10747860, 10891391, 10930503, 11325958, 11342143 and 1 more]; SLC38A5 [PMID 8089153, 10823827, 12845534]; SLC3A2 [PMID 8089153, 10734121, 10863037, 11546643, 14770310, 18195088]; SLC7A6 [PMID 8089153, 11546643, 14770309, 14770310, 18195088].
GMPS catalyses a step that precedes the step catalysed by ABAT [PMID 8089153]; AMPD1 [PMID 1400401, 1429593, 2345176, 7706277, 8089153, 9857047 and 1 more]; AMPD2 [PMID 1400401, 1429593, 2345176, 7646062, 7706277, 8089153 and 3 more]; AMPD3 [PMID 1400401, 1429593, 2345176, 7706277, 8089153, 9857047 and 1 more]; EARS2 [PMID 8089153]; EPRS1 [PMID 7706277, 8089153, 8188258, 23816837]; FPGS [PMID 1409616, 7706277, 8089153, 8662720, 10777604, 23816837]; GAD1 [PMID 1924293, 7706277, 8088791, 8089153, 10673368, 14691540 and 3 more]; GAD2 [PMID 1924293, 7706277, 8088791, 8089153, 10673368, 14691540 and 3 more]; GCLC [PMID 7706277, 7826375, 8089153, 9675072, 10515893, 10733484 and 3 more]; GCLM [PMID 7706277, 7826375, 8089153, 9675072, 10515893, 10733484 and 3 more]; GLUL [PMID 7706277, 8089153, 8551033, 9359847, 16267323, 18005987 and 2 more]; GOT1 [PMID 2225456, 3346220, 6930651, 7113743, 7460273, 8089153 and 2 more]; GOT1L1 [PMID 8089153]; GPT [PMID 1931970, 7706277, 8089153, 9119391, 11863375, 23816837]; GPT2 [PMID 8089153, 11863375]; NAGS [PMID 7126172, 8089153]; NT5C1A [PMID 8089153, 8967393, 11133996]; NT5C1B [PMID 7706277, 8089153, 11690631, 12750059, 23816837]; NT5C2 [PMID 8089153, 8450671, 10766785, 11133996]; NT5C3A [PMID 8089153]; NT5E [PMID 8089153]; PSAT1 [PMID 7706277, 8089153, 12633500, 23816837]; RIMKLA [PMID 7706277, 8089153, 20657015, 21454531, 21644997, 23816837]; SLC17A6 [PMID 7706277, 8089153, 8632143, 11432869, 11698620, 12151341 and 3 more].
GMPS catalyses a step that precedes the step catalysed by SLC17A7 [PMID 7706277, 8089153, 8632143, 11001057, 11432869, 11698620 and 5 more]; SLC17A8 [PMID 7706277, 8089153, 8632143, 11432869, 11698620, 12151341 and 4 more]; SLC3A2 [PMID 7358676, 7706277, 8089153, 11417227, 14770310, 15151999 and 1 more]; SLC7A11 [PMID 7358676, 7706277, 8089153, 11417227, 14770310, 15151999 and 1 more].